MNXR167661: reaction in the MetaNetX namespace

Reaction: (10Z,13Z,16Z,19Z,22Z,25Z)-octacosahexaenoyl-CoA (MNXM145934) + NADP(+) (MNXM5) = (2E,10Z,13Z,16Z,19Z,22Z,25Z)-octacosaheptaenoyl-CoA (MNXM145963) + H(+) (MNXM1) + NADPH (MNXM738702)
Mass and charge balanced.
Compounds:
- (10Z,13Z,16Z,19Z,22Z,25Z)-octacosahexaenoyl-CoA (MNXM145934; chebi:74312), C49H74N7O17P3S, charge -4, SMILES CC/C=C\C/C=C\C/C=C\C/C=C\C/C=C\C/C=C\CCCCCCCCC(=O)SCCNC(=O)CCNC(=O)[C@H](O)C(C)(C)COP(=O)([O-])OP(=O)([O-])OC[C@H]1O[C@@H](N2C=NC3=C2N=CN=C3N)[C@H](O)[C@@H]1OP(=O)([O-])[O-]
- NADP(+) (MNXM5; chebi:58349), C21H25N7O17P3, charge -3, SMILES NC(=O)C1=CC=C[N+]([C@@H]2O[C@H](COP(=O)([O-])OP(=O)([O-])OC[C@H]3O[C@@H](N4C=NC5=C4N=CN=C5N)[C@H](OP(=O)([O-])[O-])[C@@H]3O)[C@@H](O)[C@H]2O)=C1
- (2E,10Z,13Z,16Z,19Z,22Z,25Z)-octacosaheptaenoyl-CoA (MNXM145963; chebi:76495), C49H72N7O17P3S, charge -4, SMILES CC/C=C\C/C=C\C/C=C\C/C=C\C/C=C\C/C=C\CCCCCC/C=C/C(=O)SCCNC(=O)CCNC(=O)[C@H](O)C(C)(C)COP(=O)([O-])OP(=O)([O-])OC[C@H]1O[C@@H](N2C=NC3=C2N=CN=C3N)[C@H](O)[C@@H]1OP(=O)([O-])[O-]
- H(+) (MNXM1; mnx:PROTON), H, charge 1, SMILES [H+]
- NADPH (MNXM738702; chebi:57783), C21H26N7O17P3, charge -4, SMILES NC(=O)C1=CN([C@@H]2O[C@H](COP(=O)([O-])OP(=O)([O-])OC[C@H]3O[C@@H](N4C=NC5=C4N=CN=C5N)[C@H](OP(=O)([O-])[O-])[C@@H]3O)[C@@H](O)[C@H]2O)C=CC1

The same reaction in each source database:
- Rhea 39595: (2E,10Z,13Z,16Z,19Z,22Z,25Z)-octacosaheptaenoyl-CoA + NADPH + H(+) = (10Z,13Z,16Z,19Z,22Z,25Z)-octacosahexaenoyl-CoA + NADP(+)
